Chorismate biosynthesis in Anaeromyxobacter sp. (strain K)

Class: Metabolic intermediate biosynthesis

Sub-pathway: chorismate from D-erythrose 4-phosphate and phosphoenolpyruvate
Step 4 of 7: Shikimate dehydrogenase (NADP(+)), gene aroE (AnaeK_0196), UniProt B4ULJ2, EC 1.1.1.25
  shikimate + NADP(+) = 3-dehydroshikimate + NADPH + H(+) [RHEA:17737]
  Function: Involved in the biosynthesis of the chorismate, which leads to the biosynthesis of aromatic amino acids. Catalyzes the reversible NADPH linked reduction of 3-dehydroshikimate (DHSA) to yield shikimate (SA).
  Evidence for the pathway: by sequence model
Step 6 of 7: 3-phosphoshikimate 1-carboxyvinyltransferase, gene aroA (AnaeK_0195), UniProt B4ULJ1, EC 2.5.1.19
  3-phosphoshikimate + phosphoenolpyruvate => 5-O-(1-carboxyvinyl)-3-phosphoshikimate + phosphate [RHEA:21256]
  Location: Cytoplasm
  Evidence for the pathway: by sequence model
Step 7 of 7: Chorismate synthase, gene aroC (AnaeK_0197), UniProt B4ULJ3, EC 4.2.3.5
  5-O-(1-carboxyvinyl)-3-phosphoshikimate = chorismate + phosphate [RHEA:21020]
  Cofactors: FMNH2
  Evidence for the pathway: by sequence model
